ethyl octylphosphonofluoridate
Gallus gallus, Comparative Toxicogenomics Database, MeSH C100419

Ethyl octylphosphonofluoridate results in decreased activity of protein:
- PNPLA6 (PMID 11350214)
